Influenza A Virus Replication Cycle (SBML model, repository sybila/biodivine-boolean-models) (part 1 of 4)

Publication: PMID 23081726

The replication and life cycle of the influenza virus is governed by an intricate network of intracellular regulatory events during infection, including interactions with an even more complex system of biochemical interactions of the host cell. Computational modeling and systems biology have been successfully employed to further the understanding of various biological systems, however, computational studies of the complexity of intracellular interactions during influenza infection is lacking. In this work, we present the first large-scale dynamical model of the infection and replication cycle of influenza, as well as some of its interactions with the host's signaling machinery. Specifically, we focus on and visualize the dynamics of the internalization and endocytosis of the virus, replication and translation of its genomic components, as well as the assembly of progeny virions. Simulations and analyses of the models dynamics qualitatively reproduced numerous biological phenomena discovered in the laboratory. Finally, comparisons of the dynamics of existing and proposed drugs, our results suggest that a drug targeting PB1:PA would be more efficient than existing Amantadin/Rimantaine or Zanamivir/Oseltamivir.

Compartments: extracellular; cytosol

Species
- PB1_PA_Interface_Inhibitor [extracellular]: symbol S_3; fixed. The PB1:PA binding site can be blocked by using peptides that block the binding interface [1], [2].
- Bisindolylmaleimide_I [extracellular]: symbol S_4; fixed. Bisindolylmaleimide I, highly specific PKC inhibitor of all isoforms. Prevented replication when added during infection, not affect after 2 hours. Virus entry into cell, not receptor binding, inhibited.
- PB1_Inhibitor [extracellular]: symbol S_9; fixed
- Neuraminidase_inhibitor [extracellular]: symbol S_12; fixed. nullnull
- HA_SialicAcid_Affinity [extracellular]: symbol S_16; fixed. This is an external node and must be user specified. 'HA_SialicAcid_Affinity' represents the binding ability of cleaved hemagglutinin to its receptor Sialic Acid.
- Wortmannin [extracellular]: symbol S_19; fixed. Wortmannin (PubChem ID 24278777) is a potent and specific PI3K inhibitor [1]. This is an external node and activation must be user specified (ie: amount of wortmannin added).
- Viral_Dose [extracellular]: symbol S_37; fixed. Viral_Dose represents the amount of intact influenza A virus particles being introduced into a population of epithelial cells.
- M2_inhibitor [extracellular]: symbol S_57; fixed
- U0126 [extracellular]: symbol S_65; fixed
- Methyl_Beta_Cyclodextrin [extracellular]: symbol S_73; fixed. Methyl Beta Cyclodextrin (MCD) is a potent lipid microdomain disrupting agent and cholesterol depleting agent [1]. This is an external node and activation must be user specified (ie: amount of MCD added to cells).
- RTK_Inhibitor [extracellular]: symbol S_117; fixed. 'RTK_Inhibitor' is a generic term for the many types of inhibitors of receptor tyrosine kinase signalling. This is an external node and activation must be user specified (ie: amount of inhibitor added to cells).
- IVA_ME [cytosol]: symbol S_1; initial 0; levels 0-1. The EE proceed to form an intermediate maturing endosome (ME) and subsequent late endosome (LE), Rab5/ESCRT and Rab5/Rab7/LAMP-1 respectively.
- mRNA_NS1_nuc [cytosol]: symbol S_2; initial 0; levels 0-1. Influenza virus genome segment 8 is transcribed into two separate mRNAs that code for two polypeptides, NS1 and NS2 [1],[2]. Once within the nucleus, the RNA dependent polymerase begins both transcription and replication trough mRNA and
- IVA_SialicAcid [cytosol]: symbol S_5; initial 0; levels 0-1. Once cleaved, influenza binds to cell surface receptors sialic acid with alpha-(2,3) or alpha-(2,6) linkages, avian and human respectively [1]. IVA_SialicAcid represents the virus bound to the host cell receptor.
- par_vRNP_M_cyto [cytosol]: symbol S_6; initial 0; levels 0-1. After endocytosis, viral ribonucleoprotein (vRNP) for each gene segment is released into the cytoplasm [1]. This vRNP is from the parental (incoming) influenza A virus. The influenza A genome consists of eight distinct RNA gene segments [2]. The three largest gene segments code for a heterotrimeric polymerase complex of basic (PB1 and PB2) and acidic (PA) subunits. Fourth, fifth, and sixth gene segments code for HA, NP, and NA, respectively.
- cRNP_M [cytosol]: symbol S_7; initial 0; levels 0-1. cRNP is the ribonucleoprotein encapsulating the complementary viral RNA. The ribonucleoprotein consists of the heterotrimeric polymerase subunit consisting of PB1, PB2, and PA. Stabilization of replication is stabilized by an intermediate cRNP [1]. The negative sense vRNA is copied to positive sense c
- vRNA_HA [cytosol]: symbol S_8; initial 0; levels 0-1. Influenza is a negative sense RNA virus and thus requires an intermediate positive sense complementary RNA strand (cRNA) before replicating its genome [1],
- vRNA_PA [cytosol]: symbol S_10; initial 0; levels 0-1. Influenza is a negative sense RNA virus and thus requires an intermediate positive sense complementary RNA strand (cRNA) before replicating its genome [1],
- pro_vRNP_NS_M1_cyto [cytosol]: symbol S_11; initial 0; levels 0-1. Progeny vRNP are exported into the cytoplasm after being formed in the nucleus [1], [4]. This is mediated by NS2 and an NS2 cellular factor regulated by ERK [2].[3].
- mRNA_HA_nuc [cytosol]: symbol S_13; initial 0; levels 0-1. Once within the nucleus, the RNA dependent polymerase begins both transcription and replication trough mRNA and cRNA formation, respectively. For further information see [1]. Viral mRNA is capped and polyadenylated (contains methylated 5’ guanosine residue and polyadenylic acid at 3’ end, respectively).
- mRNA_PB1_nuc [cytosol]: symbol S_14; initial 0; levels 0-1. Once within the nucleus, the RNA dependent polymerase begins both transcription and replication trough mRNA and cRNA formation, respectively. For further information see [1]. Viral mRNA is capped and polyadenylated (contains methylated 5’ guanosine residue and polyadenylic acid at 3’ end, respectively).
- par_vRNP_PA_cyto [cytosol]: symbol S_15; initial 0; levels 0-1. After endocytosis, viral ribonucleoprotein (vRNP) for each gene segment is released into the cytoplasm [1]. This vRNP is from the parental (incoming) influenza A virus. The influenza A genome consists of eight distinct RNA gene segments [2]. The three largest gene segments code for a heterotrimeric polymerase complex of basic (PB1 and PB2) and acidic (PA) subunits. Fourth, fifth, and sixth gene segments code for HA, NP, and NA, respectively.
- M2_cyto [cytosol]: symbol S_17; initial 0; levels 0-1. M2 mRNA is translated into M2 protein in the cytoplasm by host ribosomes.
- vRNA_NP [cytosol]: symbol S_18; initial 0; levels 0-1. Influenza is a negative sense RNA virus and thus requires an intermediate positive sense complementary RNA strand (cRNA) before replicating its genome [1],
- cRNP_NP [cytosol]: symbol S_20; initial 0; levels 0-1. cRNP is the ribonucleoprotein encapsulating the complementary viral RNA. The ribonucleoprotein consists of the heterotrimeric polymerase subunit consisting of PB1, PB2, and PA. Stabilization of replication is stabilized by an intermediate cRNP [1]. The negative sense vRNA is copied to positive sense c
- vRNA_PB2_M1 [cytosol]: symbol S_21; initial 0; levels 0-1. M1 appears to play a role in the binding of progeny vRNA with NP in the nucleus to form nucleocapsids. Both M1
- NS2_CellularFactor [cytosol]: symbol S_22; initial 0; levels 0-1. A cellular factor for NS2 (NEP; also known as Nuclear Export Protein) is involved in the nuclear export of vRNPs regulated by ERK [1].
- M1_nuc [cytosol]: symbol S_23; initial 0; levels 0-1. M1 from the cytoplasm enter the nucleus. M1 appears to play a role in the binding of progeny vRNA with NP in the nucleus to form nucleocapsids. Both M1 and NP bind to ssRNA (vRNA) but at different stoichiometric values: 1NP:20 nucleotides versus 1M1:200 nucleotides; M1:vRNA complexes are more stable. M1 may serve as a switch mechanism from replication to assembly – at low vRNA concentrations M1:M1 aggregation is favored, at high vRNA concentrat
- pro_vRNP_HA_M1_cyto [cytosol]: symbol S_24; initial 0; levels 0-1. Progeny vRNP are exported into the cytoplasm after being formed in the nucleus [1], [4]. This is mediated by NS2 and an NS2 cellular factor regulated by ERK [2].[3].
- mRNA_NS1_cyto [cytosol]: symbol S_25; initial 0; levels 0-1. HA mRNA localized in cytoplasm. Export of viral mRNA is thought to be mediated by hnRNP proteins that function as nuclear export signals NES. hnRNP NESs can be overridden by nuclear retention signals NRSs. Nuclear export of cellular mRNA but not viral mRNA is selectively inhibited thought the NS1 protein; not much is known about the mechanism of nuclear export of viral mRNA and hence not emphasized in the model [1].
- temp_vRNP_NA_nuc [cytosol]: symbol S_26; initial 0; levels 0-1. Template vRNP is responsible for transcription/replication. Incoming (as well as newly synthesized) vRNPs can serve as the template vRNP. Transcription and replication of RNA take place in the nucleus [4] at fixed sites [3]. Both transcription and replication is driven by the heterotrimeric RNA-dependent RNA polymerase complex of proteins PA, PB1, and PB2 [5]. Absence of any subunit were completely negative for mRNA or cRNA accumulation indi
- PB1_PA_cyto [cytosol]: symbol S_27; initial 0; levels 0-1. PB1 and PA form a dimer in the cytoplasm and is imported into the nucleus separately from PB2. Once in the nucleus the PB1/PA dimer associated with PB2 to form the trimeric polymerase
- NA_LipidRafts [cytosol]: symbol S_28; initial 0; levels 0-1. HA associates with lipid rafts in the absence of other viral proteins whereas NA associated within the cluster of HA-Lipid Rafts; M2 does not concentrate within lipid raft domains (Leser & Lamb,
- temp_vRNP_NS_nuc [cytosol]: symbol S_29; initial 0; levels 0-1. Template vRNP is responsible for transcription/replication. Incoming (as well as newly synthesized) vRNPs can serve as the template vRNP. Transcription and replication of RNA take place in the nucleus [4] at fixed sites [3]. Both transcription and replication is driven by the heterotrimeric RNA-dependent RNA polymerase complex of proteins PA, PB1, and PB2 [5]. Absence of any subunit were completely negative for mRNA or cRNA accumulation indicating a requirement of all three subunits for
- pro_vRNP_PA_M1_nuc [cytosol]: symbol S_30; initial 0; levels 0-1. Progeny vRNP is formed in the nucleus. The progeny vRNP consists of NP, PB1, PB2, PA, and vRNA. The vRNP then leaves the nucleus [1].
- NS1_cyto [cytosol]: symbol S_31; initial 0; levels 0-1. Newly synthesized hemagglutinin in the cellular cytoplasm.
- MEK [cytosol]: symbol S_32; initial 0; levels 0-1. mitogen-activated protein kinase kinase 1 MAP2K5: UniProt Accession ID: Q13163 MAP2K6: UniProt Accession ID: P52564 MAP2K3: UniProt Accession ID: P467
- temp_vRNP_HA_nuc [cytosol]: symbol S_33; initial 0; levels 0-1. Template vRNP is responsible for transcription/replication. Incoming (as well as newly synthesized) vRNPs can serve as the template vRNP. Transcription and replication of RNA take place in the nucleus [4] at fixed sites [3]. Both transcription and replication is driven by the heterotrimeric RNA-dependent RNA polymerase complex of proteins PA, PB1, and PB2 [5]. Absence of any subunit were completely negative for mRNA or cRNA accumulation indicating a requirement of all three subunits for efficient transcription and replication [6]. PB1 is the catalytically active polymerase that synthes
- pro_vRNP_PB1_M1_nuc [cytosol]: symbol S_34; initial 0; levels 0-1. Progeny vRNP is formed in the nucleus. The progeny vRNP consists of NP, PB1, PB2, PA, and vRNA. The vRNP then leaves the nucleus [1].
- mRNA_M1_nuc [cytosol]: symbol S_35; initial 0; levels 0-1. Once within the nucleus, the RNA dependent polymerase begins both transcription and replication trough mRNA and cRNA formation, respectively. For further information see [1]. Viral mRNA is capped and polyadenylated (contains methylated 5’ guanosine residue and polyadenylic acid at 3’ end, respectively).
- HA_cyto [cytosol]: symbol S_36; initial 0; levels 0-1. Newly synthesized hemagglutinin in the cellular cytoplasm.
- NP_cyto [cytosol]: symbol S_38; initial 0; levels 0-1. mRNA is translated in the cytoplasm by host ribosomes.
- pro_vRNP_NP_M1_nuc [cytosol]: symbol S_39; initial 0; levels 0-1. Progeny vRNP is formed in the nucleus. The progeny vRNP consists of NP, PB1, PB2, PA, and vRNA. The vRNP then leaves the nucleus [1].
- PB1_PA_nuc [cytosol]: symbol S_40; initial 0; levels 0-1. PB1 and PA form a dimer in the cytoplasm and is imported into the nucleus separately from PB2. Once in the nucleus the PB1/PA dimer associated with PB2 to form the trimeric polymerase
- cRNP_PA [cytosol]: symbol S_41; initial 0; levels 0-1. cRNP is the ribonucleoprotein encapsulating the complementary viral RNA. The ribonucleoprotein consists of the heterotrimeric polymerase subunit consisting of PB1, PB2, and PA. Stabilization of replication is stabilized by an intermediate cRNP [1]. The negative sense vRNA is copied to positive sense c
- HA_LipidRafts [cytosol]: symbol S_42; initial 0; levels 0-1. Influenza utilizes lipid raft domains for both assembly and budding. Raft-associated proteins such as HA form a viral ‘budozone’ (Schmitt & Lamb, 2005).
- mRNA_PB2_nuc [cytosol]: symbol S_43; initial 0; levels 0-1. Once within the nucleus, the RNA dependent polymerase begins both transcription and replication trough mRNA and cRNA formation, respectively. For further information see [1]. Viral mRNA is capped and polyadenylated (contains methylated 5’ guanosine residue and polyadenylic acid at 3’ end, respectively).
- par_vRNP_NS_cyto [cytosol]: symbol S_44; initial 0; levels 0-1. After endocytosis, viral ribonucleoprotein (vRNP) for each gene segment is released into the cytoplasm [1]. This vRNP is from the parental (incoming) influenza A virus. The influenza A genome consists of eight distinct RNA gene segments [2]. The three largest gene segments code for a heterotrimeric polymerase complex of basic (PB1 and PB2) and acidic (PA) subunits. Fourth, fifth, and sixth gene segments code for HA, NP, and NA, respectively.
- mRNA_M2_cyto [cytosol]: symbol S_45; initial 0; levels 0-1. HA mRNA localized in cytoplasm. Export of viral mRNA is thought to be mediated by hnRNP proteins that function as nuclear export signals NES. hnRNP NESs can be overridden by nuclear retention signals NRSs. Nuclear export of cellular mRNA but not viral mRNA is selectively inhibited thought the NS1 protein; not much is known about the mechanism of nuclear export of viral mRNA and hence not emphasized in the model [1].
- mRNA_PB1_cyto [cytosol]: symbol S_46; initial 0; levels 0-1. HA mRNA localized in cytoplasm. Export of viral mRNA is thought to be mediated by hnRNP proteins that function as nuclear export signals NES. hnRNP NESs can be overridden by nuclear retention signals NRSs. Nuclear export of cellular mRNA but not viral mRNA is selectively inhibited thought the NS1 protein; not much is known about the mechanism of nuclear export of viral mRNA and hence not emphasized in the model [1].
- IVA_EE [cytosol]: symbol S_47; initial 0; levels 0-1.
- M1_M1 [cytosol]: symbol S_48; initial 0; levels 0-1. M1 appears to play a role in the binding of progeny vRNA with NP in the nucleus to form nucleocapsids. Both M1 and NP bind to ssRNA (vRNA) but at different stoichiometric values: 1NP:20 nucleotides versus 1M1:200 nucleotides; M1:vRNA complexes are more stable. M
- pro_vRNP_PA_M1_cyto [cytosol]: symbol S_49; initial 0; levels 0-1. Progeny vRNP are exported into the cytoplasm after being formed in the nucleus [1], [4]. This is mediated by NS2 and an NS2 cellular factor regulated by ERK [2].[3].
- IVA_SialicAcid_CCP [cytosol]: symbol S_50; initial 0; levels 0-1.
- PIP3 [cytosol]: symbol S_51; initial 0; levels 0-1
- mRNA_NP_nuc [cytosol]: symbol S_52; initial 0; levels 0-1. Once within the nucleus, the RNA dependent polymerase begins both transcription and replication trough mRNA and cRNA formation, respectively. For further information see [1]. Viral mRNA is capped and polyadenylated (contains methylated 5’ guanosine residue and polyadenylic acid at 3’ end, respectively).
- vRNA_M [cytosol]: symbol S_53; initial 0; levels 0-1. Influenza is a negative sense RNA virus and thus requires an intermediate positive sense complementary RNA strand (cRNA) before replicating its genome [1],
- NS2_cyto [cytosol]: symbol S_54; initial 0; levels 0-1. mRNA is translated in the cytoplasm by host ribosomes.
- par_vRNP_PB1_cyto [cytosol]: symbol S_55; initial 0; levels 0-1. After endocytosis, viral ribonucleoprotein (vRNP) for each gene segment is released into the cytoplasm [1]. This vRNP is from the parental (incoming) influenza A virus. The influenza A genome consists of eight distinct RNA gene segments [2]. The three largest gene segments code for a heterotrimeric polymerase complex of basic (PB1 and PB2) and acidic (PA) subunits. Fourth, fifth, and sixth gene segments code for HA, NP, and NA, respectively.
- pro_vRNP_M_M1_cyto [cytosol]: symbol S_56; initial 0; levels 0-1. Progeny vRNP are exported into the cytoplasm after being formed in the nucleus [1], [4]. This is mediated by NS2 and an NS2 cellular factor regulated by ERK [2].[3].
- mRNA_NP_cyto [cytosol]: symbol S_58; initial 0; levels 0-1. HA mRNA localized in cytoplasm. Export of viral mRNA is thought to be mediated by hnRNP proteins that function as nuclear export signals NES. hnRNP NESs can be overridden by nuclear retention signals NRSs. Nuclear export of cellular mRNA but not viral mRNA is selectively inhibited thought the NS1 protein; not much is known about the mechanism of nuclear export of viral mRNA and hence not emphasized in the model [1].
- PKC [cytosol]: symbol S_59; initial 0; levels 0-1. The protein kinase c family consists of 15 isozymes in humans [49]. Protein Kinase C alpha Uniprot ID: P17252 Gene Name: PRKCA Gene ID:5578